The regulation of genes in the pathway of fatty acid metabolism (KEGG ID hsa00071)
Revealing parasite influence in metabolic pathways in Apicomplexa infected patients. Tao Xu, et al. BMC Bioinformatics. 2010;11(Suppl 11):S13-S13. PMC3024860, F2

The regulation of genes in the pathway of fatty acid metabolism (KEGG ID hsa00071). A red rectangle indicates gene expression that was up-regulated significantly after infection of plasmodium and blue indicates down-regulation.
